Organism: Staphylococcus aureus (strain USA300 / TCH1516)

Sub-pathway: XMP from xanthine
Step 1 of 1: Xanthine phosphoribosyltransferase, gene xpt (USA300HOU_0411), UniProt A8Z0Q8, EC 2.4.2.22
  XMP + diphosphate = xanthine + 5-phospho-alpha-D-ribose 1-diphosphate [RHEA:10800]
  Location: Cytoplasm
  Evidence for the pathway: by sequence model

Pathway: XMP biosynthesis via salvage pathway (purine metabolism) in Staphylococcus aureus (strain USA300 / TCH1516).
